# phospholipid:1,2-diacyl-sn-glycerol O-acyltransferase
KEGG reaction R05333

[Equation]
Phospholipid + 1,2-Diacyl-sn-glycerol <=> Lysophospholipid + Triacylglycerol

[Compounds]
Triacylglycerol (C00422, C6H5O6R3)
1,2-Diacyl-sn-glycerol (C00641, C5H6O5R2)
Phospholipid (C00865, C5H6O8PR3)
Lysophospholipid (C06254, C4H7O7PR2)

[Substrate-product pairs]
Phospholipid / Lysophospholipid (RC00037)
Triacylglycerol / 1,2-Diacyl-sn-glycerol (RC00041)

[Pathways]
Glycerolipid metabolism (map00561)
Metabolic pathways (map01100)
Biosynthesis of secondary metabolites (map01110)

[Enzymes]
phospholipid:diacylglycerol acyltransferase (EC 2.3.1.158)

[Orthologs]
phospholipid:diacylglycerol acyltransferase (K00679): budding yeast LRO1; Arabidopsis AT3G44830, PDAT

[Cross-references]
RHEA: 14060
